ACER3 (Alkaline ceramidase 3, Q9NUN7), Homo sapiens

Lipid metabolism enzyme curated in SwissLipids (SLP:000000680). Curated reactions: 12.

- H2O + Ceramide (t18:0) => 4-hydroxysphinganine + Fatty acids [RHEA:33556]
- H2O + N-(5Z,8Z,11Z,14Z-eicosatetraenoyl)-sphing-4-enine => (5Z,8Z,11Z,14Z)-eicosatetraenoate + octadecasphing-4-enine [RHEA:45349]
- N-(5Z,8Z,11Z,14Z-eicosatetraenoyl)-sphinganine + H2O => (5Z,8Z,11Z,14Z)-eicosatetraenoate + octadecasphinganine [RHEA:45377]
- H2O + N-(5Z,8Z,11Z,14Z-eicosatetraenoyl)-4-hydroxysphinganine => (5Z,8Z,11Z,14Z)-eicosatetraenoate + 4-hydroxysphinganine [RHEA:45381]
- N-(11Z-eicosenoyl)-sphing-4-enine + H2O => (11Z)-eicosenoate + octadecasphing-4-enine [RHEA:45357]
- H2O + N-(11Z-eicosenoyl)-sphinganine => (11Z)-eicosenoate + octadecasphinganine [RHEA:45361]
- N-(11Z-eicosenoyl)-4-hydroxysphinganine + H2O => 4-hydroxysphinganine + (11Z)-eicosenoate [RHEA:45365]
- N-(9Z-octadecenoyl)-sphing-4-enine + H2O => octadecasphing-4-enine + (9Z)-octadecenoate [RHEA:41300]
- N-(9Z-octadecenoyl)-sphinganine + H2O => octadecasphinganine + (9Z)-octadecenoate [RHEA:45373]
- N-(9Z-octadecenoyl)-4-hydroxysphinganine + H2O => (9Z)-octadecenoate + 4-hydroxysphinganine [RHEA:45369]
- H2O + Ceramide (d18:1(4E)) => octadecasphing-4-enine + Fatty acids [RHEA:20857]
- H2O + Ceramide (d18:0) => octadecasphinganine + Fatty acids [RHEA:33552]